MNXR109839: 2-O-(alpha-D-glucopyranosyl)-sn-glycerol-3-phosphate phosphohydrolase

Reaction: 2-O-(alpha-D-glucopyranosyl)glycerol + phosphate = 2-O-(alpha-D-glucopyranosyl)-sn-glycerol 3-phosphate + H2O
Mass and charge balanced.
EC numbers: 3.1.3.69 (glucosylglycerol 3-phosphatase)

The same reaction in each source database:
- KEGG R05791 (2-O-(alpha-D-glucopyranosyl)-sn-glycerol-3-phosphate phosphohydrolase): 2-(alpha-D-Glucosyl)-sn-glycerol 3-phosphate + H2O <=> 2-O-(alpha-D-Glucopyranosyl)glycerol + Orthophosphate
- MetaCyc 3.1.3.69-RXN: 2-O-(alpha-D-glucopyranosyl)-sn-glycerol 3-phosphate + H2O => 2-O-(alpha-D-glucopyranosyl)glycerol + phosphate
- Rhea 22652: 2-O-(alpha-D-glucopyranosyl)-sn-glycerol 3-phosphate + H2O = 2-O-(alpha-D-glucopyranosyl)glycerol + phosphate
- ModelSEED rxn46020: H2O + 2-O-(alpha-D-glucopyranosyl)-sn-glycerol 3-phosphate = Phosphate + 2-(alpha-D-glucopyranosyl)glycerol
